# Pantetheine 4'-phosphate
KEGG compound C01134
Also called: 4'-Phosphopantetheine; Phosphopantetheine; D-Pantetheine 4'-phosphate

Properties:
- Formula: C11H23N2O7PS
- Exact mass: 358.0964
- Mol weight: 358.35

Reactions:
- Acyl-carrier protein + H2O <=> Pantetheine 4'-phosphate + Apo-[acyl-carrier protein] (R01623, EC 3.1.4.14)
- ATP + Pantetheine <=> ADP + Pantetheine 4'-phosphate (R02971, EC 2.7.1.33, 2.7.1.34)
- ATP + Pantetheine 4'-phosphate <=> Diphosphate + Dephospho-CoA (R03035, EC 2.7.7.3)
- Dephospho-CoA + H2O <=> Pantetheine 4'-phosphate + AMP (R03036, EC 3.6.1.9)
- (R)-4'-Phosphopantothenoyl-L-cysteine <=> Pantetheine 4'-phosphate + CO2 (R03269, EC 4.1.1.36)
- S-Acetylphosphopantetheine + Holo-[citrate (pro-3S)-lyase] <=> Pantetheine 4'-phosphate + Acetyl-[citrate (pro-3S)-lyase] (R04588, EC 2.3.1.49)
- CoA + H2O <=> Pantetheine 4'-phosphate + Adenosine 3',5'-bisphosphate (R10747, EC 3.6.1.77, 3.6.1.-)
- Pantetheine 4'-phosphate + H2O <=> Pantetheine + Orthophosphate (R10748, EC 3.1.3.110, 3.1.3.-)

Pathways:
- Carbapenem biosynthesis (map00332)
- Pantothenate and CoA biosynthesis (map00770)
- Metabolic pathways (map01100)
- Biosynthesis of secondary metabolites (map01110)
- Biosynthesis of cofactors (map01240)

Modules:
- Coenzyme A biosynthesis, pantothenate => CoA (M00120)
- Coenzyme A biosynthesis, archaea, 2-oxoisovalerate => 4-phosphopantoate => CoA (M00914)

Cross-references:
- PubChem: 4365
- ChEBI: 16858 4222
- PDB-CCD: PNS[PDBj]
- J-GLOBAL: J1.112.929C
